4-(5-benzo(1,3)dioxol-5-yl-4-pyridin-2-yl-1H-imidazol-2-yl)benzamide (part 116 of 119)
Homo sapiens, Comparative Toxicogenomics Database, MeSH C459179

- [NOG protein co-treated with Valproic Acid co-treated with dorsomorphin co-treated with 4-(5-benzo(1,3)dioxol-5-yl-4-pyridin-2-yl-1H-imidazol-2-yl)benzamide] results in increased expression of WNT5A mRNA (PMID 27188386)
- [NOG protein co-treated with Valproic Acid co-treated with dorsomorphin co-treated with 4-(5-benzo(1,3)dioxol-5-yl-4-pyridin-2-yl-1H-imidazol-2-yl)benzamide] results in increased expression of WNT6 mRNA (PMID 27188386)
- [NOG protein co-treated with Valproic Acid co-treated with dorsomorphin co-treated with 4-(5-benzo(1,3)dioxol-5-yl-4-pyridin-2-yl-1H-imidazol-2-yl)benzamide] results in increased expression of WRNIP1 mRNA (PMID 27188386)
- [NOG protein co-treated with Valproic Acid co-treated with dorsomorphin co-treated with 4-(5-benzo(1,3)dioxol-5-yl-4-pyridin-2-yl-1H-imidazol-2-yl)benzamide] results in increased expression of WWC1 mRNA (PMID 27188386)
- [NOG protein co-treated with Valproic Acid co-treated with dorsomorphin co-treated with 4-(5-benzo(1,3)dioxol-5-yl-4-pyridin-2-yl-1H-imidazol-2-yl)benzamide] results in increased expression of WWOX mRNA (PMID 27188386)
- [NOG protein co-treated with Valproic Acid co-treated with dorsomorphin co-treated with 4-(5-benzo(1,3)dioxol-5-yl-4-pyridin-2-yl-1H-imidazol-2-yl)benzamide] results in increased expression of WWTR1 mRNA (PMID 27188386)
- [NOG protein co-treated with Valproic Acid co-treated with dorsomorphin co-treated with 4-(5-benzo(1,3)dioxol-5-yl-4-pyridin-2-yl-1H-imidazol-2-yl)benzamide] results in increased expression of XAGE2 mRNA (PMID 27188386)
- [NOG protein co-treated with Valproic Acid co-treated with dorsomorphin co-treated with 4-(5-benzo(1,3)dioxol-5-yl-4-pyridin-2-yl-1H-imidazol-2-yl)benzamide] results in increased expression of XCR1 mRNA (PMID 27188386)
- [NOG protein co-treated with Valproic Acid co-treated with dorsomorphin co-treated with 4-(5-benzo(1,3)dioxol-5-yl-4-pyridin-2-yl-1H-imidazol-2-yl)benzamide] results in increased expression of XKR4 mRNA (PMID 27188386)
- [NOG protein co-treated with Valproic Acid co-treated with dorsomorphin co-treated with 4-(5-benzo(1,3)dioxol-5-yl-4-pyridin-2-yl-1H-imidazol-2-yl)benzamide] results in increased expression of YAP1 mRNA (PMID 27188386)
- [NOG protein co-treated with Valproic Acid co-treated with dorsomorphin co-treated with 4-(5-benzo(1,3)dioxol-5-yl-4-pyridin-2-yl-1H-imidazol-2-yl)benzamide] results in increased expression of ZC3HAV1 mRNA (PMID 27188386)
- [NOG protein co-treated with Valproic Acid co-treated with dorsomorphin co-treated with 4-(5-benzo(1,3)dioxol-5-yl-4-pyridin-2-yl-1H-imidazol-2-yl)benzamide] results in increased expression of ZDHHC23 mRNA (PMID 27188386)
- [NOG protein co-treated with Valproic Acid co-treated with dorsomorphin co-treated with 4-(5-benzo(1,3)dioxol-5-yl-4-pyridin-2-yl-1H-imidazol-2-yl)benzamide] results in increased expression of ZDHHC8BP mRNA (PMID 27188386)
- [NOG protein co-treated with Valproic Acid co-treated with dorsomorphin co-treated with 4-(5-benzo(1,3)dioxol-5-yl-4-pyridin-2-yl-1H-imidazol-2-yl)benzamide] results in increased expression of ZFAS1 mRNA (PMID 27188386)
- [NOG protein co-treated with Valproic Acid co-treated with dorsomorphin co-treated with 4-(5-benzo(1,3)dioxol-5-yl-4-pyridin-2-yl-1H-imidazol-2-yl)benzamide] results in increased expression of ZFHX3 mRNA (PMID 27188386)
- [NOG protein co-treated with Valproic Acid co-treated with dorsomorphin co-treated with 4-(5-benzo(1,3)dioxol-5-yl-4-pyridin-2-yl-1H-imidazol-2-yl)benzamide] results in increased expression of ZFP36L2 mRNA (PMID 27188386)
- [NOG protein co-treated with Valproic Acid co-treated with dorsomorphin co-treated with 4-(5-benzo(1,3)dioxol-5-yl-4-pyridin-2-yl-1H-imidazol-2-yl)benzamide] results in increased expression of ZFP3 mRNA (PMID 27188386)
- [NOG protein co-treated with Valproic Acid co-treated with dorsomorphin co-treated with 4-(5-benzo(1,3)dioxol-5-yl-4-pyridin-2-yl-1H-imidazol-2-yl)benzamide] results in increased expression of ZFP42 mRNA (PMID 27188386)
- [NOG protein co-treated with Valproic Acid co-treated with dorsomorphin co-treated with 4-(5-benzo(1,3)dioxol-5-yl-4-pyridin-2-yl-1H-imidazol-2-yl)benzamide] results in increased expression of ZFPM2 mRNA (PMID 27188386)
- [NOG protein co-treated with Valproic Acid co-treated with dorsomorphin co-treated with 4-(5-benzo(1,3)dioxol-5-yl-4-pyridin-2-yl-1H-imidazol-2-yl)benzamide] results in increased expression of ZHX2 mRNA (PMID 27188386)
- [NOG protein co-treated with Valproic Acid co-treated with dorsomorphin co-treated with 4-(5-benzo(1,3)dioxol-5-yl-4-pyridin-2-yl-1H-imidazol-2-yl)benzamide] results in increased expression of ZIC3 mRNA (PMID 27188386)
- [NOG protein co-treated with Valproic Acid co-treated with dorsomorphin co-treated with 4-(5-benzo(1,3)dioxol-5-yl-4-pyridin-2-yl-1H-imidazol-2-yl)benzamide] results in increased expression of ZMAT4 mRNA (PMID 27188386)
- [NOG protein co-treated with Valproic Acid co-treated with dorsomorphin co-treated with 4-(5-benzo(1,3)dioxol-5-yl-4-pyridin-2-yl-1H-imidazol-2-yl)benzamide] results in increased expression of ZNF165 mRNA (PMID 27188386)
- [NOG protein co-treated with Valproic Acid co-treated with dorsomorphin co-treated with 4-(5-benzo(1,3)dioxol-5-yl-4-pyridin-2-yl-1H-imidazol-2-yl)benzamide] results in increased expression of ZNF204P mRNA (PMID 27188386)
- [NOG protein co-treated with Valproic Acid co-treated with dorsomorphin co-treated with 4-(5-benzo(1,3)dioxol-5-yl-4-pyridin-2-yl-1H-imidazol-2-yl)benzamide] results in increased expression of ZNF233 mRNA (PMID 27188386)
- [NOG protein co-treated with Valproic Acid co-treated with dorsomorphin co-treated with 4-(5-benzo(1,3)dioxol-5-yl-4-pyridin-2-yl-1H-imidazol-2-yl)benzamide] results in increased expression of ZNF235 mRNA (PMID 27188386)
- [NOG protein co-treated with Valproic Acid co-treated with dorsomorphin co-treated with 4-(5-benzo(1,3)dioxol-5-yl-4-pyridin-2-yl-1H-imidazol-2-yl)benzamide] results in increased expression of ZNF540 mRNA (PMID 27188386)
- [NOG protein co-treated with Valproic Acid co-treated with dorsomorphin co-treated with 4-(5-benzo(1,3)dioxol-5-yl-4-pyridin-2-yl-1H-imidazol-2-yl)benzamide] results in increased expression of ZNF600 mRNA (PMID 27188386)
- [NOG protein co-treated with Valproic Acid co-treated with dorsomorphin co-treated with 4-(5-benzo(1,3)dioxol-5-yl-4-pyridin-2-yl-1H-imidazol-2-yl)benzamide] results in increased expression of ZNF750 mRNA (PMID 27188386)
- [NOG protein co-treated with Valproic Acid co-treated with dorsomorphin co-treated with 4-(5-benzo(1,3)dioxol-5-yl-4-pyridin-2-yl-1H-imidazol-2-yl)benzamide] results in increased expression of ZNF804A mRNA (PMID 27188386)
- [NOG protein co-treated with Valproic Acid co-treated with dorsomorphin co-treated with 4-(5-benzo(1,3)dioxol-5-yl-4-pyridin-2-yl-1H-imidazol-2-yl)benzamide] results in increased expression of ZNF83 mRNA (PMID 27188386)
- [NOG protein co-treated with Valproic Acid co-treated with dorsomorphin co-treated with 4-(5-benzo(1,3)dioxol-5-yl-4-pyridin-2-yl-1H-imidazol-2-yl)benzamide] results in increased expression of ZNG1A mRNA (PMID 27188386)
- [NOG protein co-treated with Valproic Acid co-treated with dorsomorphin co-treated with 4-(5-benzo(1,3)dioxol-5-yl-4-pyridin-2-yl-1H-imidazol-2-yl)benzamide] results in increased expression of ZSCAN12 mRNA (PMID 27188386)
- [NOG protein co-treated with Valproic Acid co-treated with dorsomorphin co-treated with 4-(5-benzo(1,3)dioxol-5-yl-4-pyridin-2-yl-1H-imidazol-2-yl)benzamide] results in increased expression of ZYG11A mRNA (PMID 27188386)
- [NOG protein co-treated with Vorinostat co-treated with dorsomorphin co-treated with 4-(5-benzo(1,3)dioxol-5-yl-4-pyridin-2-yl-1H-imidazol-2-yl)benzamide] results in decreased expression of NR2E1 mRNA (PMID 27188386)
- [NOG protein co-treated with Vorinostat co-treated with dorsomorphin co-treated with 4-(5-benzo(1,3)dioxol-5-yl-4-pyridin-2-yl-1H-imidazol-2-yl)benzamide] results in decreased expression of NRG1 mRNA (PMID 27188386)
- [NOG protein co-treated with Vorinostat co-treated with dorsomorphin co-treated with 4-(5-benzo(1,3)dioxol-5-yl-4-pyridin-2-yl-1H-imidazol-2-yl)benzamide] results in decreased expression of NRXN3 mRNA (PMID 27188386)
- [NOG protein co-treated with Vorinostat co-treated with dorsomorphin co-treated with 4-(5-benzo(1,3)dioxol-5-yl-4-pyridin-2-yl-1H-imidazol-2-yl)benzamide] results in decreased expression of NSD2 mRNA (PMID 27188386)
- [NOG protein co-treated with Vorinostat co-treated with dorsomorphin co-treated with 4-(5-benzo(1,3)dioxol-5-yl-4-pyridin-2-yl-1H-imidazol-2-yl)benzamide] results in decreased expression of OPRK1 mRNA (PMID 27188386)
- [NOG protein co-treated with Vorinostat co-treated with dorsomorphin co-treated with 4-(5-benzo(1,3)dioxol-5-yl-4-pyridin-2-yl-1H-imidazol-2-yl)benzamide] results in decreased expression of OTUB2 mRNA (PMID 27188386)
- [NOG protein co-treated with Vorinostat co-treated with dorsomorphin co-treated with 4-(5-benzo(1,3)dioxol-5-yl-4-pyridin-2-yl-1H-imidazol-2-yl)benzamide] results in decreased expression of PARD3B mRNA (PMID 27188386)
- [NOG protein co-treated with Vorinostat co-treated with dorsomorphin co-treated with 4-(5-benzo(1,3)dioxol-5-yl-4-pyridin-2-yl-1H-imidazol-2-yl)benzamide] results in decreased expression of PDE10A mRNA (PMID 27188386)
- [NOG protein co-treated with Vorinostat co-treated with dorsomorphin co-treated with 4-(5-benzo(1,3)dioxol-5-yl-4-pyridin-2-yl-1H-imidazol-2-yl)benzamide] results in decreased expression of PDE7A mRNA (PMID 27188386)
- [NOG protein co-treated with Vorinostat co-treated with dorsomorphin co-treated with 4-(5-benzo(1,3)dioxol-5-yl-4-pyridin-2-yl-1H-imidazol-2-yl)benzamide] results in decreased expression of PER3 mRNA (PMID 27188386)
- [NOG protein co-treated with Vorinostat co-treated with dorsomorphin co-treated with 4-(5-benzo(1,3)dioxol-5-yl-4-pyridin-2-yl-1H-imidazol-2-yl)benzamide] results in decreased expression of PIP4K2A mRNA (PMID 27188386)
- [NOG protein co-treated with Vorinostat co-treated with dorsomorphin co-treated with 4-(5-benzo(1,3)dioxol-5-yl-4-pyridin-2-yl-1H-imidazol-2-yl)benzamide] results in decreased expression of PLXNC1 mRNA (PMID 27188386)
- [NOG protein co-treated with Vorinostat co-treated with dorsomorphin co-treated with 4-(5-benzo(1,3)dioxol-5-yl-4-pyridin-2-yl-1H-imidazol-2-yl)benzamide] results in decreased expression of PON1 mRNA (PMID 27188386)
- [NOG protein co-treated with Vorinostat co-treated with dorsomorphin co-treated with 4-(5-benzo(1,3)dioxol-5-yl-4-pyridin-2-yl-1H-imidazol-2-yl)benzamide] results in decreased expression of POU3F1 mRNA (PMID 27188386)
- [NOG protein co-treated with Vorinostat co-treated with dorsomorphin co-treated with 4-(5-benzo(1,3)dioxol-5-yl-4-pyridin-2-yl-1H-imidazol-2-yl)benzamide] results in decreased expression of PRDM16-DT mRNA (PMID 27188386)
- [NOG protein co-treated with Vorinostat co-treated with dorsomorphin co-treated with 4-(5-benzo(1,3)dioxol-5-yl-4-pyridin-2-yl-1H-imidazol-2-yl)benzamide] results in decreased expression of PRDM16 mRNA (PMID 27188386)
- [NOG protein co-treated with Vorinostat co-treated with dorsomorphin co-treated with 4-(5-benzo(1,3)dioxol-5-yl-4-pyridin-2-yl-1H-imidazol-2-yl)benzamide] results in decreased expression of PRICKLE1 mRNA (PMID 27188386)
- [NOG protein co-treated with Vorinostat co-treated with dorsomorphin co-treated with 4-(5-benzo(1,3)dioxol-5-yl-4-pyridin-2-yl-1H-imidazol-2-yl)benzamide] results in decreased expression of PROK2 mRNA (PMID 27188386)
- [NOG protein co-treated with Vorinostat co-treated with dorsomorphin co-treated with 4-(5-benzo(1,3)dioxol-5-yl-4-pyridin-2-yl-1H-imidazol-2-yl)benzamide] results in decreased expression of PRR5L mRNA (PMID 27188386)
- [NOG protein co-treated with Vorinostat co-treated with dorsomorphin co-treated with 4-(5-benzo(1,3)dioxol-5-yl-4-pyridin-2-yl-1H-imidazol-2-yl)benzamide] results in decreased expression of PRSS23 mRNA (PMID 27188386)
- [NOG protein co-treated with Vorinostat co-treated with dorsomorphin co-treated with 4-(5-benzo(1,3)dioxol-5-yl-4-pyridin-2-yl-1H-imidazol-2-yl)benzamide] results in decreased expression of PSAT1 mRNA (PMID 27188386)
- [NOG protein co-treated with Vorinostat co-treated with dorsomorphin co-treated with 4-(5-benzo(1,3)dioxol-5-yl-4-pyridin-2-yl-1H-imidazol-2-yl)benzamide] results in decreased expression of PTCH1 mRNA (PMID 27188386)
- [NOG protein co-treated with Vorinostat co-treated with dorsomorphin co-treated with 4-(5-benzo(1,3)dioxol-5-yl-4-pyridin-2-yl-1H-imidazol-2-yl)benzamide] results in decreased expression of PTGS1 mRNA (PMID 27188386)
- [NOG protein co-treated with Vorinostat co-treated with dorsomorphin co-treated with 4-(5-benzo(1,3)dioxol-5-yl-4-pyridin-2-yl-1H-imidazol-2-yl)benzamide] results in decreased expression of PTPN5 mRNA (PMID 27188386)
- [NOG protein co-treated with Vorinostat co-treated with dorsomorphin co-treated with 4-(5-benzo(1,3)dioxol-5-yl-4-pyridin-2-yl-1H-imidazol-2-yl)benzamide] results in decreased expression of PTPRN2 mRNA (PMID 27188386)
- [NOG protein co-treated with Vorinostat co-treated with dorsomorphin co-treated with 4-(5-benzo(1,3)dioxol-5-yl-4-pyridin-2-yl-1H-imidazol-2-yl)benzamide] results in decreased expression of PXK mRNA (PMID 27188386)
- [NOG protein co-treated with Vorinostat co-treated with dorsomorphin co-treated with 4-(5-benzo(1,3)dioxol-5-yl-4-pyridin-2-yl-1H-imidazol-2-yl)benzamide] results in decreased expression of PYROXD2 mRNA (PMID 27188386)
- [NOG protein co-treated with Vorinostat co-treated with dorsomorphin co-treated with 4-(5-benzo(1,3)dioxol-5-yl-4-pyridin-2-yl-1H-imidazol-2-yl)benzamide] results in decreased expression of RALB mRNA (PMID 27188386)
- [NOG protein co-treated with Vorinostat co-treated with dorsomorphin co-treated with 4-(5-benzo(1,3)dioxol-5-yl-4-pyridin-2-yl-1H-imidazol-2-yl)benzamide] results in decreased expression of RASA2 mRNA (PMID 27188386)
- [NOG protein co-treated with Vorinostat co-treated with dorsomorphin co-treated with 4-(5-benzo(1,3)dioxol-5-yl-4-pyridin-2-yl-1H-imidazol-2-yl)benzamide] results in decreased expression of RASSF10 mRNA (PMID 27188386)
- [NOG protein co-treated with Vorinostat co-treated with dorsomorphin co-treated with 4-(5-benzo(1,3)dioxol-5-yl-4-pyridin-2-yl-1H-imidazol-2-yl)benzamide] results in decreased expression of RAX mRNA (PMID 27188386)
- [NOG protein co-treated with Vorinostat co-treated with dorsomorphin co-treated with 4-(5-benzo(1,3)dioxol-5-yl-4-pyridin-2-yl-1H-imidazol-2-yl)benzamide] results in decreased expression of RBM47 mRNA (PMID 27188386)
- [NOG protein co-treated with Vorinostat co-treated with dorsomorphin co-treated with 4-(5-benzo(1,3)dioxol-5-yl-4-pyridin-2-yl-1H-imidazol-2-yl)benzamide] results in decreased expression of RFPL2 mRNA (PMID 27188386)
- [NOG protein co-treated with Vorinostat co-treated with dorsomorphin co-treated with 4-(5-benzo(1,3)dioxol-5-yl-4-pyridin-2-yl-1H-imidazol-2-yl)benzamide] results in decreased expression of RFPL3 mRNA (PMID 27188386)
- [NOG protein co-treated with Vorinostat co-treated with dorsomorphin co-treated with 4-(5-benzo(1,3)dioxol-5-yl-4-pyridin-2-yl-1H-imidazol-2-yl)benzamide] results in decreased expression of RGMA mRNA (PMID 27188386)
- [NOG protein co-treated with Vorinostat co-treated with dorsomorphin co-treated with 4-(5-benzo(1,3)dioxol-5-yl-4-pyridin-2-yl-1H-imidazol-2-yl)benzamide] results in decreased expression of RIBC1 mRNA (PMID 27188386)
- [NOG protein co-treated with Vorinostat co-treated with dorsomorphin co-treated with 4-(5-benzo(1,3)dioxol-5-yl-4-pyridin-2-yl-1H-imidazol-2-yl)benzamide] results in decreased expression of RNF130 mRNA (PMID 27188386)
- [NOG protein co-treated with Vorinostat co-treated with dorsomorphin co-treated with 4-(5-benzo(1,3)dioxol-5-yl-4-pyridin-2-yl-1H-imidazol-2-yl)benzamide] results in decreased expression of RTN1 mRNA (PMID 27188386)
- [NOG protein co-treated with Vorinostat co-treated with dorsomorphin co-treated with 4-(5-benzo(1,3)dioxol-5-yl-4-pyridin-2-yl-1H-imidazol-2-yl)benzamide] results in decreased expression of RYR3 mRNA (PMID 27188386)
- [NOG protein co-treated with Vorinostat co-treated with dorsomorphin co-treated with 4-(5-benzo(1,3)dioxol-5-yl-4-pyridin-2-yl-1H-imidazol-2-yl)benzamide] results in decreased expression of SALL2 mRNA (PMID 27188386)
- [NOG protein co-treated with Vorinostat co-treated with dorsomorphin co-treated with 4-(5-benzo(1,3)dioxol-5-yl-4-pyridin-2-yl-1H-imidazol-2-yl)benzamide] results in decreased expression of SALL3 mRNA (PMID 27188386)
- [NOG protein co-treated with Vorinostat co-treated with dorsomorphin co-treated with 4-(5-benzo(1,3)dioxol-5-yl-4-pyridin-2-yl-1H-imidazol-2-yl)benzamide] results in decreased expression of SALL4 mRNA (PMID 27188386)
- [NOG protein co-treated with Vorinostat co-treated with dorsomorphin co-treated with 4-(5-benzo(1,3)dioxol-5-yl-4-pyridin-2-yl-1H-imidazol-2-yl)benzamide] results in decreased expression of SCUBE3 mRNA (PMID 27188386)
- [NOG protein co-treated with Vorinostat co-treated with dorsomorphin co-treated with 4-(5-benzo(1,3)dioxol-5-yl-4-pyridin-2-yl-1H-imidazol-2-yl)benzamide] results in decreased expression of SEL1L3 mRNA (PMID 27188386)
- [NOG protein co-treated with Vorinostat co-treated with dorsomorphin co-treated with 4-(5-benzo(1,3)dioxol-5-yl-4-pyridin-2-yl-1H-imidazol-2-yl)benzamide] results in decreased expression of SEMA4D mRNA (PMID 27188386)
- [NOG protein co-treated with Vorinostat co-treated with dorsomorphin co-treated with 4-(5-benzo(1,3)dioxol-5-yl-4-pyridin-2-yl-1H-imidazol-2-yl)benzamide] results in decreased expression of SFRP1 mRNA (PMID 27188386)
- [NOG protein co-treated with Vorinostat co-treated with dorsomorphin co-treated with 4-(5-benzo(1,3)dioxol-5-yl-4-pyridin-2-yl-1H-imidazol-2-yl)benzamide] results in decreased expression of SHISAL1 mRNA (PMID 27188386)
- [NOG protein co-treated with Vorinostat co-treated with dorsomorphin co-treated with 4-(5-benzo(1,3)dioxol-5-yl-4-pyridin-2-yl-1H-imidazol-2-yl)benzamide] results in decreased expression of SIX3 mRNA (PMID 27188386)
- [NOG protein co-treated with Vorinostat co-treated with dorsomorphin co-treated with 4-(5-benzo(1,3)dioxol-5-yl-4-pyridin-2-yl-1H-imidazol-2-yl)benzamide] results in decreased expression of SLC16A8 mRNA (PMID 27188386)
- [NOG protein co-treated with Vorinostat co-treated with dorsomorphin co-treated with 4-(5-benzo(1,3)dioxol-5-yl-4-pyridin-2-yl-1H-imidazol-2-yl)benzamide] results in decreased expression of SLC27A2 mRNA (PMID 27188386)
- [NOG protein co-treated with Vorinostat co-treated with dorsomorphin co-treated with 4-(5-benzo(1,3)dioxol-5-yl-4-pyridin-2-yl-1H-imidazol-2-yl)benzamide] results in decreased expression of SLC2A12 mRNA (PMID 27188386)
- [NOG protein co-treated with Vorinostat co-treated with dorsomorphin co-treated with 4-(5-benzo(1,3)dioxol-5-yl-4-pyridin-2-yl-1H-imidazol-2-yl)benzamide] results in decreased expression of SLC6A8 mRNA (PMID 27188386)
- [NOG protein co-treated with Vorinostat co-treated with dorsomorphin co-treated with 4-(5-benzo(1,3)dioxol-5-yl-4-pyridin-2-yl-1H-imidazol-2-yl)benzamide] results in decreased expression of SLC7A3 mRNA (PMID 27188386)
- [NOG protein co-treated with Vorinostat co-treated with dorsomorphin co-treated with 4-(5-benzo(1,3)dioxol-5-yl-4-pyridin-2-yl-1H-imidazol-2-yl)benzamide] results in decreased expression of SMAD2 mRNA (PMID 27188386)
- [NOG protein co-treated with Vorinostat co-treated with dorsomorphin co-treated with 4-(5-benzo(1,3)dioxol-5-yl-4-pyridin-2-yl-1H-imidazol-2-yl)benzamide] results in decreased expression of SMOC1 mRNA (PMID 27188386)
- [NOG protein co-treated with Vorinostat co-treated with dorsomorphin co-treated with 4-(5-benzo(1,3)dioxol-5-yl-4-pyridin-2-yl-1H-imidazol-2-yl)benzamide] results in decreased expression of SNX25 mRNA (PMID 27188386)
- [NOG protein co-treated with Vorinostat co-treated with dorsomorphin co-treated with 4-(5-benzo(1,3)dioxol-5-yl-4-pyridin-2-yl-1H-imidazol-2-yl)benzamide] results in decreased expression of SOCS3 mRNA (PMID 27188386)
- [NOG protein co-treated with Vorinostat co-treated with dorsomorphin co-treated with 4-(5-benzo(1,3)dioxol-5-yl-4-pyridin-2-yl-1H-imidazol-2-yl)benzamide] results in decreased expression of SORCS2 mRNA (PMID 27188386)
- [NOG protein co-treated with Vorinostat co-treated with dorsomorphin co-treated with 4-(5-benzo(1,3)dioxol-5-yl-4-pyridin-2-yl-1H-imidazol-2-yl)benzamide] results in decreased expression of SORL1 mRNA (PMID 27188386)
- [NOG protein co-treated with Vorinostat co-treated with dorsomorphin co-treated with 4-(5-benzo(1,3)dioxol-5-yl-4-pyridin-2-yl-1H-imidazol-2-yl)benzamide] results in decreased expression of SOX1 mRNA (PMID 27188386)
- [NOG protein co-treated with Vorinostat co-treated with dorsomorphin co-treated with 4-(5-benzo(1,3)dioxol-5-yl-4-pyridin-2-yl-1H-imidazol-2-yl)benzamide] results in decreased expression of SOX2 mRNA (PMID 27188386)
- [NOG protein co-treated with Vorinostat co-treated with dorsomorphin co-treated with 4-(5-benzo(1,3)dioxol-5-yl-4-pyridin-2-yl-1H-imidazol-2-yl)benzamide] results in decreased expression of SOX2-OT mRNA (PMID 27188386)
- [NOG protein co-treated with Vorinostat co-treated with dorsomorphin co-treated with 4-(5-benzo(1,3)dioxol-5-yl-4-pyridin-2-yl-1H-imidazol-2-yl)benzamide] results in decreased expression of SOX6 mRNA (PMID 27188386)
- [NOG protein co-treated with Vorinostat co-treated with dorsomorphin co-treated with 4-(5-benzo(1,3)dioxol-5-yl-4-pyridin-2-yl-1H-imidazol-2-yl)benzamide] results in decreased expression of SPMIP5 mRNA (PMID 27188386)
- [NOG protein co-treated with Vorinostat co-treated with dorsomorphin co-treated with 4-(5-benzo(1,3)dioxol-5-yl-4-pyridin-2-yl-1H-imidazol-2-yl)benzamide] results in decreased expression of SPRY1 mRNA (PMID 27188386)
- [NOG protein co-treated with Vorinostat co-treated with dorsomorphin co-treated with 4-(5-benzo(1,3)dioxol-5-yl-4-pyridin-2-yl-1H-imidazol-2-yl)benzamide] results in decreased expression of STAT5B mRNA (PMID 27188386)
- [NOG protein co-treated with Vorinostat co-treated with dorsomorphin co-treated with 4-(5-benzo(1,3)dioxol-5-yl-4-pyridin-2-yl-1H-imidazol-2-yl)benzamide] results in decreased expression of STC2 mRNA (PMID 27188386)
- [NOG protein co-treated with Vorinostat co-treated with dorsomorphin co-treated with 4-(5-benzo(1,3)dioxol-5-yl-4-pyridin-2-yl-1H-imidazol-2-yl)benzamide] results in decreased expression of STK32A mRNA (PMID 27188386)
- [NOG protein co-treated with Vorinostat co-treated with dorsomorphin co-treated with 4-(5-benzo(1,3)dioxol-5-yl-4-pyridin-2-yl-1H-imidazol-2-yl)benzamide] results in decreased expression of STK38 mRNA (PMID 27188386)
- [NOG protein co-treated with Vorinostat co-treated with dorsomorphin co-treated with 4-(5-benzo(1,3)dioxol-5-yl-4-pyridin-2-yl-1H-imidazol-2-yl)benzamide] results in decreased expression of SUSD6 mRNA (PMID 27188386)
- [NOG protein co-treated with Vorinostat co-treated with dorsomorphin co-treated with 4-(5-benzo(1,3)dioxol-5-yl-4-pyridin-2-yl-1H-imidazol-2-yl)benzamide] results in decreased expression of TBC1D30 mRNA (PMID 27188386)
- [NOG protein co-treated with Vorinostat co-treated with dorsomorphin co-treated with 4-(5-benzo(1,3)dioxol-5-yl-4-pyridin-2-yl-1H-imidazol-2-yl)benzamide] results in decreased expression of TBL1X mRNA (PMID 27188386)
- [NOG protein co-treated with Vorinostat co-treated with dorsomorphin co-treated with 4-(5-benzo(1,3)dioxol-5-yl-4-pyridin-2-yl-1H-imidazol-2-yl)benzamide] results in decreased expression of TESMIN mRNA (PMID 27188386)
- [NOG protein co-treated with Vorinostat co-treated with dorsomorphin co-treated with 4-(5-benzo(1,3)dioxol-5-yl-4-pyridin-2-yl-1H-imidazol-2-yl)benzamide] results in decreased expression of TIMP3 mRNA (PMID 27188386)
- [NOG protein co-treated with Vorinostat co-treated with dorsomorphin co-treated with 4-(5-benzo(1,3)dioxol-5-yl-4-pyridin-2-yl-1H-imidazol-2-yl)benzamide] results in decreased expression of TJP1 mRNA (PMID 27188386)
- [NOG protein co-treated with Vorinostat co-treated with dorsomorphin co-treated with 4-(5-benzo(1,3)dioxol-5-yl-4-pyridin-2-yl-1H-imidazol-2-yl)benzamide] results in decreased expression of TMEM178A mRNA (PMID 27188386)
- [NOG protein co-treated with Vorinostat co-treated with dorsomorphin co-treated with 4-(5-benzo(1,3)dioxol-5-yl-4-pyridin-2-yl-1H-imidazol-2-yl)benzamide] results in decreased expression of TMEM35A mRNA (PMID 27188386)
- [NOG protein co-treated with Vorinostat co-treated with dorsomorphin co-treated with 4-(5-benzo(1,3)dioxol-5-yl-4-pyridin-2-yl-1H-imidazol-2-yl)benzamide] results in decreased expression of TMEM74 mRNA (PMID 27188386)
- [NOG protein co-treated with Vorinostat co-treated with dorsomorphin co-treated with 4-(5-benzo(1,3)dioxol-5-yl-4-pyridin-2-yl-1H-imidazol-2-yl)benzamide] results in decreased expression of TOR4A mRNA (PMID 27188386)
- [NOG protein co-treated with Vorinostat co-treated with dorsomorphin co-treated with 4-(5-benzo(1,3)dioxol-5-yl-4-pyridin-2-yl-1H-imidazol-2-yl)benzamide] results in decreased expression of TOX3 mRNA (PMID 27188386)
- [NOG protein co-treated with Vorinostat co-treated with dorsomorphin co-treated with 4-(5-benzo(1,3)dioxol-5-yl-4-pyridin-2-yl-1H-imidazol-2-yl)benzamide] results in decreased expression of TPD52 mRNA (PMID 27188386)
- [NOG protein co-treated with Vorinostat co-treated with dorsomorphin co-treated with 4-(5-benzo(1,3)dioxol-5-yl-4-pyridin-2-yl-1H-imidazol-2-yl)benzamide] results in decreased expression of TRIB1 mRNA (PMID 27188386)
- [NOG protein co-treated with Vorinostat co-treated with dorsomorphin co-treated with 4-(5-benzo(1,3)dioxol-5-yl-4-pyridin-2-yl-1H-imidazol-2-yl)benzamide] results in decreased expression of TSHZ3 mRNA (PMID 27188386)
- [NOG protein co-treated with Vorinostat co-treated with dorsomorphin co-treated with 4-(5-benzo(1,3)dioxol-5-yl-4-pyridin-2-yl-1H-imidazol-2-yl)benzamide] results in decreased expression of TSPAN5 mRNA (PMID 27188386)
- [NOG protein co-treated with Vorinostat co-treated with dorsomorphin co-treated with 4-(5-benzo(1,3)dioxol-5-yl-4-pyridin-2-yl-1H-imidazol-2-yl)benzamide] results in decreased expression of TTLL6 mRNA (PMID 27188386)
- [NOG protein co-treated with Vorinostat co-treated with dorsomorphin co-treated with 4-(5-benzo(1,3)dioxol-5-yl-4-pyridin-2-yl-1H-imidazol-2-yl)benzamide] results in decreased expression of TTYH1 mRNA (PMID 27188386)
- [NOG protein co-treated with Vorinostat co-treated with dorsomorphin co-treated with 4-(5-benzo(1,3)dioxol-5-yl-4-pyridin-2-yl-1H-imidazol-2-yl)benzamide] results in decreased expression of TYRO3 mRNA (PMID 27188386)
- [NOG protein co-treated with Vorinostat co-treated with dorsomorphin co-treated with 4-(5-benzo(1,3)dioxol-5-yl-4-pyridin-2-yl-1H-imidazol-2-yl)benzamide] results in decreased expression of UNC79 mRNA (PMID 27188386)
- [NOG protein co-treated with Vorinostat co-treated with dorsomorphin co-treated with 4-(5-benzo(1,3)dioxol-5-yl-4-pyridin-2-yl-1H-imidazol-2-yl)benzamide] results in decreased expression of URGCP mRNA (PMID 27188386)
- [NOG protein co-treated with Vorinostat co-treated with dorsomorphin co-treated with 4-(5-benzo(1,3)dioxol-5-yl-4-pyridin-2-yl-1H-imidazol-2-yl)benzamide] results in decreased expression of UTP18 mRNA (PMID 27188386)
- [NOG protein co-treated with Vorinostat co-treated with dorsomorphin co-treated with 4-(5-benzo(1,3)dioxol-5-yl-4-pyridin-2-yl-1H-imidazol-2-yl)benzamide] results in decreased expression of WASF1 mRNA (PMID 27188386)
- [NOG protein co-treated with Vorinostat co-treated with dorsomorphin co-treated with 4-(5-benzo(1,3)dioxol-5-yl-4-pyridin-2-yl-1H-imidazol-2-yl)benzamide] results in decreased expression of WDFY1 mRNA (PMID 27188386)
- [NOG protein co-treated with Vorinostat co-treated with dorsomorphin co-treated with 4-(5-benzo(1,3)dioxol-5-yl-4-pyridin-2-yl-1H-imidazol-2-yl)benzamide] results in decreased expression of XYLT1 mRNA (PMID 27188386)
- [NOG protein co-treated with Vorinostat co-treated with dorsomorphin co-treated with 4-(5-benzo(1,3)dioxol-5-yl-4-pyridin-2-yl-1H-imidazol-2-yl)benzamide] results in decreased expression of YPEL2 mRNA (PMID 27188386)
- [NOG protein co-treated with Vorinostat co-treated with dorsomorphin co-treated with 4-(5-benzo(1,3)dioxol-5-yl-4-pyridin-2-yl-1H-imidazol-2-yl)benzamide] results in decreased expression of ZNF22-AS1 mRNA (PMID 27188386)
- [NOG protein co-treated with Vorinostat co-treated with dorsomorphin co-treated with 4-(5-benzo(1,3)dioxol-5-yl-4-pyridin-2-yl-1H-imidazol-2-yl)benzamide] results in decreased expression of ZNF385B mRNA (PMID 27188386)
- [NOG protein co-treated with Vorinostat co-treated with dorsomorphin co-treated with 4-(5-benzo(1,3)dioxol-5-yl-4-pyridin-2-yl-1H-imidazol-2-yl)benzamide] results in decreased expression of ZNF483 mRNA (PMID 27188386)
- [NOG protein co-treated with Vorinostat co-treated with dorsomorphin co-treated with 4-(5-benzo(1,3)dioxol-5-yl-4-pyridin-2-yl-1H-imidazol-2-yl)benzamide] results in increased expression of NOG mRNA (PMID 27188386, 27188386)
- [NOG protein co-treated with Vorinostat co-treated with dorsomorphin co-treated with 4-(5-benzo(1,3)dioxol-5-yl-4-pyridin-2-yl-1H-imidazol-2-yl)benzamide] results in increased expression of NPPB mRNA (PMID 27188386)
- [NOG protein co-treated with Vorinostat co-treated with dorsomorphin co-treated with 4-(5-benzo(1,3)dioxol-5-yl-4-pyridin-2-yl-1H-imidazol-2-yl)benzamide] results in increased expression of NPR3 mRNA (PMID 27188386)
- [NOG protein co-treated with Vorinostat co-treated with dorsomorphin co-treated with 4-(5-benzo(1,3)dioxol-5-yl-4-pyridin-2-yl-1H-imidazol-2-yl)benzamide] results in increased expression of NPTX2 mRNA (PMID 27188386)
- [NOG protein co-treated with Vorinostat co-treated with dorsomorphin co-treated with 4-(5-benzo(1,3)dioxol-5-yl-4-pyridin-2-yl-1H-imidazol-2-yl)benzamide] results in increased expression of NPY mRNA (PMID 27188386)
